A drug

## Properties
* Formula: C1981H3051N561O620S27
* Exact mass: 45482.6917
* Mol weight: 45511.63
* Type: Peptide
* Sequence: ANAFLXXLRP GSLXRXCKXX QCSFXXARXI FKDAXRTKLF WISYSDGDQC ASSPCQNGGS CKDQLQSYIC FCLPAFEGRN CETHKDDQLI CVNENGGCEQ YCSDHTGTKR SCRCHEGYSL LADGVSCTPT VEYPCGKIPI LEKRNASKPQ GRIVGGKDCP KGECPWQVLL LVNGAQLCGG TLINTIWVVS AAHCFDKIKN WRNLIAVLGE HDLSEHDGDE QSRRVAQVII PSTYVPGTTN HDIALLRLHQ PVVLTDHVVP LCLPERTFSE RTLAFVRFSL VSGWGQLLDR GATALVLQVL NVPRLMTQDC LQQSRKVGDS PNITEYMFCA GYSDGSKDSC KGDSGGPHAT HYRGTWYLTG IVSWGQGCAT VGHFGVYTRV SQYIEWLQKL MRSEPRPGVL LRAPFP (Disulfide bridge: 17-22, 50-61, 55-70, 72-81, 91-102, 98-112, 114-127, 135-262, 159-164, 178-194, 310-329, 340-368; Glycosylation site: 52S, 60S, 145N, 322N)

## Efficacy
* Bleeding suppressant, Replenisher (coagulation factor)

## Targets
* F7a

## Pathways of the targets
* Complement and coagulation cascades (hsa04610)

## Class
* Blood modifier agent
* DG02016  Hemostatics
* DG02014  Blood coagulation accelerant
* DG02013  Blood coagulation factor

The drug described above: Vatreptacog alfa (activated) (genetical recombination) (JAN)
KEGG drug D10139
Also called: Vatreptacog alfa (activated) (INN)

## Classification
* Anatomical Therapeutic Chemical (ATC) classification > B BLOOD AND BLOOD FORMING ORGANS > B02 ANTIHEMORRHAGICS > B02B VITAMIN K AND OTHER HEMOSTATICS > B02BD Blood coagulation factors > B02BD05 Coagulation factor VII
* Drug groups > Blood modifier agent > DG02016  Hemostatics > DG02014  Blood coagulation accelerant > DG02013  Blood coagulation factor > DG00172  Blood coagulation factor VII
* Target-based classification of drugs > Peptidases and inhibitors > Serine peptidases > Chymotrypsin family > F7a

## Comment
* human FVIIa analog
* blood coagulation factor VII
* ATC code: B02BD05
* Chemical structure group: DG00172
* Product (DG00172): D00172<JP/US>

## Cross-references
* CAS: 897936-89-9
* PubChem: 135626857
